hsa-miR-2113
Mus musculus, miRTarBase

Content: experimentally tested microRNA to target interactions; genes are those of the organism named

Weak evidence from HITS-CLIP聽, PMID 24038734 (1):
Fhl2
